Organism: Rhodospirillum rubrum (strain ATCC 11170 / ATH 1.1.1 / DSM 467 / LMG 4362 / NCIMB 8255 / S1)

Member: Light-independent protochlorophyllide reductase subunit B, gene bchB (Rru_A0622), UniProt Q2RWR9, EC 1.3.7.7
  chlorophyllide a + oxidized 2[4Fe-4S]-[ferredoxin] + 2 ADP + 2 phosphate = protochlorophyllide a + reduced 2[4Fe-4S]-[ferredoxin] + 2 ATP + 2 H2O [RHEA:28202]
  Cofactors: [4Fe-4S] cluster
  Evidence for the pathway: by sequence model
Member: Light-independent protochlorophyllide reductase iron-sulfur ATP-binding protein, gene bchL (Rru_A0620), UniProt Q2RWS1, EC 1.3.7.7
  chlorophyllide a + oxidized 2[4Fe-4S]-[ferredoxin] + 2 ADP + 2 phosphate = protochlorophyllide a + reduced 2[4Fe-4S]-[ferredoxin] + 2 ATP + 2 H2O [RHEA:28202]
  Cofactors: [4Fe-4S] cluster
  Evidence for the pathway: by sequence model
Member: Light-independent protochlorophyllide reductase subunit N, gene bchN (Rru_A0623), UniProt Q2RWR8, EC 1.3.7.7
  chlorophyllide a + oxidized 2[4Fe-4S]-[ferredoxin] + 2 ADP + 2 phosphate = protochlorophyllide a + reduced 2[4Fe-4S]-[ferredoxin] + 2 ATP + 2 H2O [RHEA:28202]
  Cofactors: [4Fe-4S] cluster
  Evidence for the pathway: by sequence model

Pathway: bacteriochlorophyll biosynthesis (light-independent) (porphyrin-containing compound metabolism) in Rhodospirillum rubrum (strain ATCC 11170 / ATH 1.1.1 / DSM 467 / LMG 4362 / NCIMB 8255 / S1).
